FMN biosynthesis in Geobacillus thermodenitrificans (strain NG80-2)

Class: Cofactor biosynthesis

Sub-pathway: FMN from riboflavin (ATP route)
Step 1 of 1: Putative bifunctional riboflavin kinase/FMN adenylyltransferase, gene ribF (GTNG_3159), UniProt A4IT50, EC 2.7.1.26, 2.7.7.2
  riboflavin + ATP = FMN + ADP + H(+) [RHEA:14357] PMID:19942660
  FMN + ATP + H(+) = FAD + diphosphate [RHEA:17237] PMID:19942660
  Evidence for the pathway: by similarity
